EC 2.1.1.5, betaine---homocysteine S-methyltransferase (SABIO-RK enzyme)
Other names: trimethylammonioacetate:L-homocysteine S-methyltransferase; betaine-homocysteine methyltransferase; betaine-homocysteine transmethylase
Class: Transferases > Transferring one-carbon groups > Methyltransferases

Reactions measured:
- L-Homocysteine + Betaine <-> L-Methionine + N,N-Dimethylglycine